Reaction: H(+) [side 1] + ADP [side 1] + cholesterol [side 2] + phosphate [side 1] = ATP [side 1] + cholesterol [side 1] + H2O [side 1]
Mass and charge balanced. Transport between compartments.
Compounds:
- H(+) (MNXM1; mnx:PROTON), H, charge 1, SMILES [H+]
- ADP (MNXM40333; chebi:456216), C10H12N5O10P2, charge -3, SMILES NC1=NC=NC2=C1N=CN2[C@@H]1O[C@H](COP(=O)([O-])OP(=O)([O-])[O-])[C@@H](O)[C@H]1O
- cholesterol (MNXM726122; chebi:16113), C27H46O, charge 0, SMILES CC(C)CCC[C@@H](C)[C@H]1CC[C@H]2[C@@H]3CC=C4C[C@@H](O)CC[C@]4(C)[C@H]3CC[C@]12C
- phosphate (MNXM9; chebi:43474), HO4P, charge -2, SMILES [H]OP(=O)([O-])[O-]
- ATP (MNXM3; chebi:30616), C10H12N5O13P3, charge -4, SMILES NC1=NC=NC2=C1N=CN2[C@@H]1O[C@H](COP(=O)([O-])OP(=O)([O-])OP(=O)([O-])[O-])[C@@H](O)[C@H]1O
- H2O (WATER; mnx:WATER), H2O, charge 0, SMILES [H]O[H]

The same reaction in each source database:
- BiGG: ADP C10H12N5O10P2 [cytosol] + H+ [cytosol] + Phosphate [cytosol] + Chsterol c [extracellular] = ATP C10H12N5O13P3 [cytosol] + H2O H2O [cytosol] + Chsterol c [cytosol]
- BiGG: H+ [endoplasmic reticulum] + Phosphate [endoplasmic reticulum] + Chsterol c [extracellular] + ADP C10H12N5O10P2 [endoplasmic reticulum] = H2O H2O [endoplasmic reticulum] + ATP C10H12N5O13P3 [endoplasmic reticulum] + Chsterol c [endoplasmic reticulum]
- VMH: Water [cytosol] + ATP [cytosol] + cholesterol [cytosol] => h [cytosol] + ADP [cytosol] + hydrogenphosphate [cytosol] + cholesterol [extracellular]
- VMH: Water [endoplasmic reticulum] + ATP [endoplasmic reticulum] + cholesterol [endoplasmic reticulum] => ADP [endoplasmic reticulum] + h [endoplasmic reticulum] + hydrogenphosphate [endoplasmic reticulum] + cholesterol [extracellular]

Names: Cholesterol efflux (ATP depedent); ATP-binding Cassette (ABC)
EC numbers: 3.A.1.204.5
Source identifiers: BiGG CHSTEROLt, BiGG r0924, VMH CHSTEROLt, VMH r0924
MetaNetX MNXR96713
